OptFlux repository model iCyh755: (aminomethyl)phosphonate degradation
Organism: an organism that the file does not name
1 reaction and 1 gene.
The model file names no subsystems; reactions are grouped by the subsystem or pathway that their identifiers have in BiGG, VMH, KEGG or MetaCyc, so a group may be only a fragment of its pathway.

reaction | equation | compartment | EC | gene rule | PMID
rxn00001: Pyrophosphate phosphohydrolase | H2O + PPi → H+ + 2 Phosphate | cytosol | 3.6.1.1 | Cyan8802_2068 | -